LBD15 regulon
Arabidopsis thaliana, AGRIS AtRegNet

Regulator gene: AT2G40470, LOB domain-containing protein 15

Activated targets (1):
- VND7 (AT1G71930), vascular related NAC-domain protein 7: direct, PMID 25265867
